Pathway figure: Puerarin specifically disrupts osteoclast activation via blocking integrinB3 Pyk2/Src/Cbl signaling pathway
Paper: Puerarin specifically disrupts osteoclast activation via blocking integrin-β3 Pyk2/Src/Cbl signaling pathway. Zuocheng Qiu, et al. J Orthop Translat. 2022 Mar;33:55-69. PMC8858883, AF1
Candidate Homo sapiens genes, from OCR of the figure and alias matching: TNFRSF11A, JUN, JUNB, JUND, FOS, FOSB, SRC, FGR, FYN, YES1, ACP5, CD40LG, TRAF2, TRRAP, TDRD7, SCYL1, ACTA1, ACTA2, ACTB, ACTC1, ACTG1, ACTG2, CASP1, CASP2, CASP4, CASP5, CASP6, CASP8, CASP9, CASP10, CASP12, CASP14, CASP3, CASP7, FBN1, CYP27A1, DMD, BEST1

Caption: Figure
